Curated chemical-gene interactions, Comparative Toxicogenomics Database (part 9 of 18)
Organism: Rattus norvegicus

- schizandrin B inhibits the reaction [the compound results in decreased expression of KIF16B mRNA] (PMID 31150632)
- schizandrin B inhibits the reaction [the compound results in decreased expression of KIFC2 mRNA] (PMID 31150632)
- schizandrin B inhibits the reaction [the compound results in decreased expression of KLB mRNA] (PMID 31150632)
- schizandrin B inhibits the reaction [the compound results in decreased expression of KLC4 mRNA] (PMID 31150632)
- schizandrin B inhibits the reaction [the compound results in decreased expression of KLF12 mRNA] (PMID 31150632)
- schizandrin B inhibits the reaction [the compound results in decreased expression of KLF15 mRNA] (PMID 31150632)
- schizandrin B inhibits the reaction [the compound results in increased expression of KLF5 mRNA] (PMID 31150632)
- schizandrin B inhibits the reaction [the compound results in increased expression of KLF5-PS1 mRNA] (PMID 31150632)
- schizandrin B inhibits the reaction [the compound results in decreased expression of KLKB1 mRNA] (PMID 31150632)
- schizandrin B inhibits the reaction [the compound results in decreased expression of KLRG1 mRNA] (PMID 31150632)
- schizandrin B inhibits the reaction [the compound results in increased expression of KLRG2 mRNA] (PMID 31150632)
- schizandrin B inhibits the reaction [the compound results in decreased expression of KLRK1 mRNA] (PMID 31150632)
- schizandrin B inhibits the reaction [the compound results in decreased expression of KMO mRNA] (PMID 31150632)
- KNG1 protein inhibits the reaction [the compound results in increased expression of TGFB1 protein] (PMID 18054572)
- schizandrin B inhibits the reaction [the compound results in increased expression of KNOP1 mRNA] (PMID 31150632)
- schizandrin B inhibits the reaction [the compound results in increased expression of KPNA1 mRNA] (PMID 31150632)
- schizandrin B inhibits the reaction [the compound results in increased expression of KRR1 mRNA] (PMID 31150632)
- schizandrin B inhibits the reaction [the compound results in decreased expression of KRT10 mRNA] (PMID 31150632)
- schizandrin B inhibits the reaction [the compound results in increased expression of KRT18 mRNA] (PMID 31150632)
- [the compound co-treated with 2-Acetylaminofluorene] results in increased expression of KRT19 protein (PMID 17661067)
- schizandrin B inhibits the reaction [the compound results in increased expression of KRT19 mRNA] (PMID 31150632)
- schizandrin B inhibits the reaction [the compound results in increased expression of KRT8 mRNA] (PMID 31150632)
- schizandrin B inhibits the reaction [the compound results in increased expression of KTI12 mRNA] (PMID 31150632)
- schizandrin B inhibits the reaction [the compound results in decreased expression of KYNU mRNA] (PMID 31150632)
- schizandrin B inhibits the reaction [the compound results in decreased expression of L3HYPDH mRNA] (PMID 31150632)
- schizandrin B inhibits the reaction [the compound results in decreased expression of LAG3 mRNA] (PMID 31150632)
- schizandrin B inhibits the reaction [the compound results in decreased expression of LAGE3 mRNA] (PMID 31150632)
- schizandrin B inhibits the reaction [the compound results in decreased expression of LAMA3 mRNA] (PMID 31150632)
- schizandrin B inhibits the reaction [the compound results in increased expression of LAMB3 mRNA] (PMID 31150632)
- Melatonin inhibits the reaction [the compound results in decreased expression of LAMP2 protein] (PMID 26882442)
- schizandrin B inhibits the reaction [the compound results in decreased expression of LAMTOR2 mRNA] (PMID 31150632)
- schizandrin B inhibits the reaction [the compound results in decreased expression of LAP3 mRNA] (PMID 31150632)
- schizandrin B inhibits the reaction [the compound results in decreased expression of LARGE1 mRNA] (PMID 31150632)
- schizandrin B inhibits the reaction [the compound results in increased expression of LARS1 mRNA] (PMID 31150632)
- schizandrin B inhibits the reaction [the compound results in decreased expression of LARS2 mRNA] (PMID 31150632)
- schizandrin B inhibits the reaction [the compound results in decreased expression of LCAT mRNA] (PMID 31150632)
- schizandrin B inhibits the reaction [the compound results in decreased expression of LCN12 mRNA] (PMID 31150632)
- Anthocyanins inhibits the reaction [the compound results in increased expression of LCN2 protein] (PMID 30825423)
- schizandrin B inhibits the reaction [the compound results in increased expression of LCN2 mRNA] (PMID 31150632)
- schizandrin B inhibits the reaction [the compound results in decreased expression of LDLRAD4 mRNA] (PMID 31150632)
- schizandrin B inhibits the reaction [the compound results in decreased expression of LECT2 mRNA] (PMID 31150632)
- schizandrin B inhibits the reaction [the compound results in decreased expression of LENG1 mRNA] (PMID 31150632)
- [the compound co-treated with Ethanol] results in increased expression of LEP protein (PMID 18227024)
- [the compound co-treated with Phenobarbital] results in increased expression of LEP mRNA (PMID 14758566)
- [the compound co-treated with Phenobarbital] results in increased expression of LEP protein (PMID 14758566)
- Drugs, Chinese Herbal inhibits the reaction [[the compound co-treated with Ethanol] results in increased expression of LEP protein] (PMID 18227024)
- Drugs, Chinese Herbal inhibits the reaction [[the compound co-treated with Ethanol] results in increased expression of LEPR protein] (PMID 18227024)
- schizandrin B inhibits the reaction [the compound results in decreased expression of LEPROT mRNA] (PMID 31150632)
- the compound promotes the reaction [PURB protein binds to LGALS3 promoter] (PMID 16309856)
- schizandrin B inhibits the reaction [the compound results in increased expression of LGALS3 mRNA] (PMID 31150632)
- schizandrin B inhibits the reaction [the compound results in decreased expression of LGR4 mRNA] (PMID 31150632)
- schizandrin B inhibits the reaction [the compound results in decreased expression of LHPP mRNA] (PMID 31150632)
- schizandrin B inhibits the reaction [the compound results in increased expression of LIMCH1 mRNA] (PMID 31150632)
- schizandrin B inhibits the reaction [the compound results in increased expression of LIMD1 mRNA] (PMID 31150632)
- schizandrin B inhibits the reaction [the compound results in increased expression of LIN37 mRNA] (PMID 31150632)
- schizandrin B inhibits the reaction [the compound results in decreased expression of LIN7A mRNA] (PMID 31150632)
- schizandrin B inhibits the reaction [the compound results in decreased expression of LIPC mRNA] (PMID 31150632)
- schizandrin B inhibits the reaction [the compound results in increased expression of LITAF mRNA] (PMID 31150632)
- schizandrin B inhibits the reaction [the compound results in decreased expression of LIX1L mRNA] (PMID 31150632)
- schizandrin B inhibits the reaction [the compound results in increased expression of LMBR1 mRNA] (PMID 31150632)
- schizandrin B inhibits the reaction [the compound results in increased expression of LMNA mRNA] (PMID 31150632)
- schizandrin B inhibits the reaction [the compound results in decreased expression of LMO7 mRNA] (PMID 31150632)
- schizandrin B inhibits the reaction [the compound results in increased expression of LMX1B mRNA] (PMID 31150632)
- schizandrin B inhibits the reaction [the compound results in increased expression of LONRF1 mRNA] (PMID 31150632)
- schizandrin B inhibits the reaction [the compound results in increased expression of LONRF3 mRNA] (PMID 31150632)
- schizandrin B inhibits the reaction [the compound results in decreased expression of LPAR2 mRNA] (PMID 31150632)
- schizandrin B inhibits the reaction [the compound results in decreased expression of LPAR6 mRNA] (PMID 31150632)
- schizandrin B inhibits the reaction [the compound results in decreased expression of LPGAT1 mRNA] (PMID 31150632)
- schizandrin B inhibits the reaction [the compound results in decreased expression of LPP mRNA] (PMID 31150632)
- schizandrin B inhibits the reaction [the compound results in decreased expression of LRAT mRNA] (PMID 31150632)
- schizandrin B inhibits the reaction [the compound results in decreased expression of LRIG3 mRNA] (PMID 31150632)
- schizandrin B inhibits the reaction [the compound results in decreased expression of LRP1 mRNA] (PMID 31150632)
- schizandrin B inhibits the reaction [the compound results in increased expression of LRP12 mRNA] (PMID 31150632)
- schizandrin B inhibits the reaction [the compound results in decreased expression of LRP4 mRNA] (PMID 31150632)
- schizandrin B inhibits the reaction [the compound results in increased expression of LRP8 mRNA] (PMID 31150632)
- schizandrin B inhibits the reaction [the compound results in increased expression of LRRC10B mRNA] (PMID 31150632)
- schizandrin B inhibits the reaction [the compound results in decreased expression of LRRC28 mRNA] (PMID 31150632)
- schizandrin B inhibits the reaction [the compound results in decreased expression of LRRC29 mRNA] (PMID 31150632)
- schizandrin B inhibits the reaction [the compound results in increased expression of LRRC41 mRNA] (PMID 31150632)
- schizandrin B inhibits the reaction [the compound results in decreased expression of LRRC56 mRNA] (PMID 31150632)
- schizandrin B inhibits the reaction [the compound results in increased expression of LRRC59 mRNA] (PMID 31150632)
- schizandrin B inhibits the reaction [the compound results in decreased expression of LRRC8B mRNA] (PMID 31150632)
- schizandrin B inhibits the reaction [the compound results in increased expression of LRRFIP1 mRNA] (PMID 31150632)
- schizandrin B inhibits the reaction [the compound results in increased expression of LRRFIP2 mRNA] (PMID 31150632)
- schizandrin B inhibits the reaction [the compound results in increased expression of LSG1 mRNA] (PMID 31150632)
- schizandrin B inhibits the reaction [the compound results in increased expression of LSM11 mRNA] (PMID 31150632)
- schizandrin B inhibits the reaction [the compound results in increased expression of LYAR mRNA] (PMID 31150632)
- schizandrin B inhibits the reaction [the compound results in decreased expression of LYPLA1 mRNA] (PMID 31150632)
- schizandrin B inhibits the reaction [the compound results in decreased expression of LYPLAL1 mRNA] (PMID 31150632)
- schizandrin B inhibits the reaction [the compound results in increased expression of LYRM1 mRNA] (PMID 31150632)
- schizandrin B inhibits the reaction [the compound results in increased expression of LYSMD2 mRNA] (PMID 31150632)
- schizandrin B inhibits the reaction [the compound results in decreased expression of LZTS3 mRNA] (PMID 31150632)
- schizandrin B inhibits the reaction [the compound results in decreased expression of MAD1L1 mRNA] (PMID 31150632)
- schizandrin B inhibits the reaction [the compound results in decreased expression of MAFB mRNA] (PMID 31150632)
- schizandrin B inhibits the reaction [the compound results in increased expression of MAFF mRNA] (PMID 31150632)
- schizandrin B inhibits the reaction [the compound results in decreased expression of MAGED2 mRNA] (PMID 31150632)
- schizandrin B inhibits the reaction [the compound results in decreased expression of MAGIX mRNA] (PMID 31150632)
- schizandrin B inhibits the reaction [the compound results in increased expression of MAGOH mRNA] (PMID 31150632)
- schizandrin B inhibits the reaction [the compound results in increased expression of MAK16 mRNA] (PMID 31150632)
- schizandrin B inhibits the reaction [the compound results in increased expression of MANBA mRNA] (PMID 31150632)
- schizandrin B inhibits the reaction [the compound results in increased expression of MANF mRNA] (PMID 31150632)
- schizandrin B inhibits the reaction [the compound results in decreased expression of MAOB mRNA] (PMID 31150632)
- schizandrin B inhibits the reaction [the compound results in increased expression of MAP1B mRNA] (PMID 31150632)
- schizandrin B inhibits the reaction [the compound results in increased expression of MAP1S mRNA] (PMID 31150632)
- schizandrin B inhibits the reaction [the compound results in increased expression of MAP2K1 mRNA] (PMID 31150632)
- Rutin inhibits the reaction [the compound results in increased expression of MAP2K5 mRNA] (PMID 26062544)
- schizandrin B inhibits the reaction [the compound results in decreased expression of MAP3K13 mRNA] (PMID 31150632)
- schizandrin B inhibits the reaction [the compound results in increased expression of MAP3K6 mRNA] (PMID 31150632)
- schizandrin B inhibits the reaction [the compound results in increased expression of MAP4K4 mRNA] (PMID 31150632)
- schizandrin B inhibits the reaction [the compound results in increased expression of MAP6 mRNA] (PMID 31150632)
- schizandrin B inhibits the reaction [the compound results in increased expression of MAP9 mRNA] (PMID 31150632)
- the compound results in decreased phosphorylation of and results in decreased activity of MAPK1 protein (PMID 17156884)
- [Diethylnitrosamine co-treated with the compound] results in increased phosphorylation of MAPK1 protein (PMID 29923357)
- Plant Extracts inhibits the reaction [[Diethylnitrosamine co-treated with the compound] results in increased phosphorylation of MAPK1 protein] (PMID 29923357)
- puerarin inhibits the reaction [the compound results in increased phosphorylation of MAPK1 protein] (PMID 24975872)
- the compound results in increased phosphorylation of and results in increased activity of MAPK14 protein (PMID 17334410)
- FR 167653 inhibits the reaction [the compound results in increased phosphorylation of and results in increased activity of MAPK14 protein] (PMID 17334410)
- the compound results in decreased phosphorylation of and results in decreased activity of MAPK3 protein (PMID 17156884)
- [Diethylnitrosamine co-treated with the compound] results in increased phosphorylation of MAPK3 protein (PMID 29923357)
- Plant Extracts inhibits the reaction [[Diethylnitrosamine co-treated with the compound] results in increased phosphorylation of MAPK3 protein] (PMID 29923357)
- puerarin inhibits the reaction [the compound results in increased phosphorylation of MAPK3 protein] (PMID 24975872)
- Silymarin inhibits the reaction [[Diethylnitrosamine co-treated with the compound] results in increased phosphorylation of MAPK3 protein] (PMID 29923357)
- thymoquinone inhibits the reaction [[Diethylnitrosamine co-treated with the compound] results in increased phosphorylation of MAPK3 protein] (PMID 29923357)
- [Olive Oil analog co-treated with the compound] affects the expression of MAPRE1 protein (PMID 25303780)
- schizandrin B inhibits the reaction [the compound results in decreased expression of MARCHF2 mRNA] (PMID 31150632)
- schizandrin B inhibits the reaction [the compound results in increased expression of MARCHF3 mRNA] (PMID 31150632)
- schizandrin B inhibits the reaction [the compound results in increased expression of MARCHF7 mRNA] (PMID 31150632)
- schizandrin B inhibits the reaction [the compound results in increased expression of MARS1 mRNA] (PMID 31150632)
- schizandrin B inhibits the reaction [the compound results in increased expression of MARVELD3 mRNA] (PMID 31150632)
- Perindopril promotes the reaction [the compound results in increased expression of MAS1 mRNA] (PMID 19793108)
- schizandrin B inhibits the reaction [the compound results in decreased expression of MASP2 mRNA] (PMID 31150632)
- schizandrin B inhibits the reaction [the compound results in increased expression of MAST2 mRNA] (PMID 31150632)
- schizandrin B inhibits the reaction [the compound results in decreased expression of MAST3 mRNA] (PMID 31150632)
- schizandrin B inhibits the reaction [the compound results in decreased expression of MAT1A mRNA] (PMID 31150632)
- schizandrin B inhibits the reaction [the compound results in increased expression of MAT2A mRNA] (PMID 31150632)
- schizandrin B inhibits the reaction [the compound results in increased expression of MAT2AL1 mRNA] (PMID 31150632)
- schizandrin B inhibits the reaction [the compound results in decreased expression of MBD5 mRNA] (PMID 31150632)
- schizandrin B inhibits the reaction [the compound results in decreased expression of MBL1 mRNA] (PMID 31150632)
- schizandrin B inhibits the reaction [the compound results in decreased expression of MBL2 mRNA] (PMID 31150632)
- schizandrin B inhibits the reaction [the compound results in decreased expression of MBNL3 mRNA] (PMID 31150632)
- schizandrin B inhibits the reaction [the compound results in decreased expression of MCC mRNA] (PMID 31150632)
- schizandrin B inhibits the reaction [the compound results in decreased expression of MCCC1 mRNA] (PMID 31150632)
- schizandrin B inhibits the reaction [the compound results in decreased expression of MCCC2 mRNA] (PMID 31150632)
- schizandrin B inhibits the reaction [the compound results in decreased expression of MCEE mRNA] (PMID 31150632)
- schizandrin B inhibits the reaction [the compound results in decreased expression of MCF2L mRNA] (PMID 31150632)
- schizandrin B inhibits the reaction [the compound results in increased expression of MCM7 mRNA] (PMID 31150632)
- schizandrin B inhibits the reaction [the compound results in increased expression of MCMBP mRNA] (PMID 31150632)
- schizandrin B inhibits the reaction [the compound results in decreased expression of MCOLN1 mRNA] (PMID 31150632)
- schizandrin B inhibits the reaction [the compound results in decreased expression of MCPT2 mRNA] (PMID 31150632)
- schizandrin B inhibits the reaction [the compound results in increased expression of MDM2 mRNA] (PMID 31150632)
- schizandrin B inhibits the reaction [the compound results in increased expression of MDN1 mRNA] (PMID 31150632)
- schizandrin B inhibits the reaction [the compound results in decreased expression of MDP1 mRNA] (PMID 31150632)
- allyl sulfide inhibits the reaction [the compound affects the expression of ME1 protein] (PMID 15900909)
- leucopelargonin inhibits the reaction [the compound affects the expression of ME1 protein] (PMID 15900909)
- [Olive Oil analog co-treated with the compound] affects the expression of ME1 protein (PMID 25303780)
- Vitamin E inhibits the reaction [the compound affects the expression of ME1 protein] (PMID 15900909)
- schizandrin B inhibits the reaction [the compound results in increased expression of MED15 mRNA] (PMID 31150632)
- schizandrin B inhibits the reaction [the compound results in increased expression of MED19 mRNA] (PMID 31150632)
- [the compound co-treated with TM4SF4 protein] results in decreased expression of MET mRNA (PMID 17069928)
- [the compound co-treated with TM4SF4 protein] results in decreased expression of MET protein (PMID 17069928)
- schizandrin B inhibits the reaction [the compound results in increased expression of METTL16 mRNA] (PMID 31150632)
- schizandrin B inhibits the reaction [the compound results in decreased expression of METTL23 mRNA] (PMID 31150632)
- schizandrin B inhibits the reaction [the compound results in increased expression of METTL2B mRNA] (PMID 31150632)
- schizandrin B inhibits the reaction [the compound results in increased expression of METTL3 mRNA] (PMID 31150632)
- Melatonin inhibits the reaction [the compound results in decreased expression of MFN2 protein] (PMID 26882442)
- schizandrin B inhibits the reaction [the compound results in decreased expression of MFSD3 mRNA] (PMID 31150632)
- schizandrin B inhibits the reaction [the compound results in decreased expression of MFSD4B2 mRNA] (PMID 31150632)
- schizandrin B inhibits the reaction [the compound results in decreased expression of MGAT1 mRNA] (PMID 31150632)
- schizandrin B inhibits the reaction [the compound results in decreased expression of MGLL mRNA] (PMID 31150632)
- schizandrin B inhibits the reaction [the compound results in decreased expression of MGST1 mRNA] (PMID 31150632)
- schizandrin B inhibits the reaction [the compound results in decreased expression of MGST2 mRNA] (PMID 31150632)
- schizandrin B inhibits the reaction [the compound results in decreased expression of MGST3 mRNA] (PMID 31150632)
- schizandrin B inhibits the reaction [the compound results in increased expression of MICALL1 mRNA] (PMID 31150632)
- schizandrin B inhibits the reaction [the compound results in increased expression of MID2 mRNA] (PMID 31150632)
- schizandrin B inhibits the reaction [the compound results in increased expression of MIER2 mRNA] (PMID 31150632)
- [the compound results in increased metabolism of MIF protein] which results in increased expression of MIF protein modified form (PMID 36804491)
- schizandrin B inhibits the reaction [the compound results in decreased expression of MIPEP mRNA] (PMID 31150632)
- Carvedilol inhibits the reaction [the compound results in decreased expression of MIR200A mRNA] (PMID 30254303)
- schizandrin B inhibits the reaction [the compound results in increased expression of MIS12 mRNA] (PMID 31150632)
- schizandrin B inhibits the reaction [the compound results in increased expression of MITF mRNA] (PMID 31150632)
- schizandrin B inhibits the reaction [the compound results in decreased expression of MKNK2 mRNA] (PMID 31150632)
- schizandrin B inhibits the reaction [the compound results in decreased expression of MLXIPL mRNA] (PMID 31150632)
- schizandrin B inhibits the reaction [the compound results in decreased expression of MMD2 mRNA] (PMID 31150632)
- schizandrin B inhibits the reaction [the compound results in increased expression of MMGT2 mRNA] (PMID 31150632)
- schizandrin B inhibits the reaction [the compound results in increased expression of MMP10 mRNA] (PMID 31150632)
- [Aspirin co-treated with the compound] results in increased expression of and results in increased cleavage of MMP13 protein (PMID 21360558)
- [the compound co-treated with Plant Extracts] results in increased expression of MMP13 mRNA (PMID 17157831)
- ebselen inhibits the reaction [the compound results in decreased expression of MMP13 mRNA] (PMID 11903743)
- [Ibuprofen co-treated with the compound] results in increased expression of and results in increased cleavage of MMP13 protein (PMID 21360558)
- Pioglitazone affects the reaction [the compound results in increased cleavage of MMP13 protein] (PMID 16484506)
- schizandrin B inhibits the reaction [the compound results in increased expression of MMP13 mRNA] (PMID 31150632)
- theanine affects the reaction [the compound results in increased expression of MMP13 protein] (PMID 25852135)
- Thioctic Acid inhibits the reaction [the compound results in decreased expression of MMP13 mRNA] (PMID 29233029)
- 2-(4-(quinolin-2-yl-methoxy)phenyl)-2-cyclopentylacetic acid inhibits the reaction [the compound results in increased activity of MMP2 protein] (PMID 16033810)
- 4-(5-(4-chlorophenyl)-3-(trifluoromethyl)-1H-pyrazol-1-yl)benzenesulfonamide inhibits the reaction [the compound results in increased activity of MMP2 protein] (PMID 15876570)
- [Aspirin co-treated with the compound] results in increased expression of MMP2 protein (PMID 21360558)
- [the compound co-treated with Ethanol] results in decreased expression of MMP2 mRNA (PMID 30543783)
- [the compound co-treated with Ethanol] results in decreased expression of MMP2 protein (PMID 30543783)
- Celecoxib promotes the reaction [the compound results in increased expression of MMP2 mRNA] (PMID 16420518)
- epigallocatechin gallate inhibits the reaction [the compound results in increased activity of MMP2 protein] (PMID 17481882)
- epigallocatechin gallate inhibits the reaction [the compound results in increased expression of MMP2 mRNA] (PMID 17481882)
- epigallocatechin gallate inhibits the reaction [the compound results in increased expression of MMP2 protein] (PMID 17481882)
- [Ibuprofen co-treated with the compound] results in increased expression of MMP2 protein (PMID 21360558)
- Losartan inhibits the reaction [the compound results in increased activity of MMP2 protein] (PMID 12930639)
- methyl ferulate inhibits the reaction [[the compound co-treated with Ethanol] results in decreased expression of MMP2 mRNA] (PMID 30543783)
- methyl ferulate inhibits the reaction [[the compound co-treated with Ethanol] results in decreased expression of MMP2 protein] (PMID 30543783)
- Perindopril inhibits the reaction [the compound results in increased activity of MMP2 protein] (PMID 12930639, 14761280, 16097048)
- PLAU protein promotes the reaction [the compound results in increased expression of MMP2 mRNA] (PMID 18481824)
- puerarin inhibits the reaction [the compound results in decreased expression of MMP2 mRNA] (PMID 23500774)
- [Quercetin co-treated with the compound] results in increased expression of MMP2 mRNA (PMID 22989100)
- Quercetin promotes the reaction [the compound results in increased activity of MMP2 protein] (PMID 22989100)
- Sulfasalazine promotes the reaction [the compound results in increased activity of MMP2 protein] (PMID 15633128)
- schizandrin B inhibits the reaction [the compound results in increased expression of MMP24 mRNA] (PMID 31150632)
- PLAU protein promotes the reaction [the compound results in increased expression of MMP3 mRNA] (PMID 18481824)
- schizandrin B inhibits the reaction [the compound results in increased expression of MMP3 mRNA] (PMID 31150632)
- [the compound co-treated with Folic Acid] results in increased expression of MMP7 mRNA (PMID 18156304)
- [the compound co-treated with Interleukin 1 Receptor Antagonist Protein] results in increased expression of MMP9 mRNA (PMID 16762003)
- Celecoxib promotes the reaction [the compound results in increased expression of MMP9 mRNA] (PMID 16420518)
- [Ibuprofen co-treated with the compound] results in increased expression of MMP9 protein (PMID 21360558)
- [Methionine co-treated with Betaine co-treated with Choline co-treated with Folic Acid] inhibits the reaction [the compound results in increased expression of MMP9 mRNA] (PMID 39736447)
- Perindopril inhibits the reaction [the compound results in increased activity of MMP9 protein] (PMID 16097048)
- PLAU protein promotes the reaction [the compound results in increased expression of MMP9 mRNA] (PMID 18481824)
- Quercetin promotes the reaction [the compound results in increased activity of MMP9 protein] (PMID 22989100)
- Quercetin promotes the reaction [the compound results in increased expression of MMP9 mRNA] (PMID 22989100)
- [raspberry ketone co-treated with Resveratrol] inhibits the reaction [the compound results in decreased expression of MMP9 protein] (PMID 37009719)
- raspberry ketone inhibits the reaction [the compound results in decreased expression of MMP9 mRNA] (PMID 37009719)
- raspberry ketone inhibits the reaction [the compound results in decreased expression of MMP9 protein] (PMID 37009719)
- [Resveratrol co-treated with raspberry ketone] inhibits the reaction [the compound results in decreased expression of MMP9 mRNA] (PMID 37009719)
- Resveratrol inhibits the reaction [the compound results in decreased expression of MMP9 mRNA] (PMID 37009719)
- Resveratrol inhibits the reaction [the compound results in decreased expression of MMP9 protein] (PMID 37009719)
- schizandrin B inhibits the reaction [the compound results in decreased expression of MMUT mRNA] (PMID 31150632)
- schizandrin B inhibits the reaction [the compound results in decreased expression of MOCS2 mRNA] (PMID 31150632)
- schizandrin B inhibits the reaction [the compound results in increased expression of MOCS3 mRNA] (PMID 31150632)
- schizandrin B inhibits the reaction [the compound results in increased expression of MORF4L2 mRNA] (PMID 31150632)
- schizandrin B inhibits the reaction [the compound results in decreased expression of MORN1 mRNA] (PMID 31150632)
- schizandrin B inhibits the reaction [the compound results in decreased expression of MOSPD3 mRNA] (PMID 31150632)
- schizandrin B inhibits the reaction [the compound results in decreased expression of MOV10 mRNA] (PMID 31150632)
- schizandrin B inhibits the reaction [the compound results in decreased expression of MPC1 mRNA] (PMID 31150632)
- schizandrin B inhibits the reaction [the compound results in decreased expression of MPC2 mRNA] (PMID 31150632)
- schizandrin B inhibits the reaction [the compound results in decreased expression of MPDZ mRNA] (PMID 31150632)
- schizandrin B inhibits the reaction [the compound results in decreased expression of MPEG1 mRNA] (PMID 31150632)
- Anthocyanins inhibits the reaction [the compound results in increased activity of MPO protein] (PMID 30825423)
- [Chondroitin Sulfates co-treated with Hyaluronic Acid] inhibits the reaction [the compound results in increased activity of MPO protein] (PMID 14697411)
- Fish Oils inhibits the reaction [the compound results in increased activity of MPO protein] (PMID 24144775)

Compound: Carbon Tetrachloride (MeSH D002251)
